Automatic matches of the figure's words to Mus musculus gene names (unchecked): ras, Eif4e, Elf3, Myc, Mmp3, Bc1

Caption: Extracellular stimuli and mitogens stress activate components of the MAPK pathway including the ERK and p38 MAP kinases. In turn, MNK1 and MNK2 are activated by ERK and p38 MAP kinases, bind to eIF4G and phosphorylate eIF4E at Ser209. Phosphorylation of eIF4E promotes mRNA translation of a variety of mRNAs involved in tumor biology, including Cyclin D1, Cyclin D3, C-myc, VEGF, SNAIL, MMP3, Survivin, Bcl-2, etc. As hyperphosphorylation of eIF4E is critical for its oncogenic activities, it can be repressed by genetic mutation of Ser209 or using MNK inhibitors.
Paper: Phosphorylation of the mRNA cap-binding protein eIF4E and cancer. Xiaotong Yang, et al. Cell Signal. ;73:109689-109689. PMC8049097, F1
Pathway figure: The cellular signaling pathways that lead to eIF4E phosphorylation
